Novobiocin (cpd03032) in ModelSEED biochemistry

formula C31H35N2O11, charge -1, mass 611.0; SMILES CO[C@@H]1[C@@H](OC(N)=O)[C@@H](O)[C@H](Oc2ccc3c(=O)c(NC(=O)c4ccc(O)c(CC=C(C)C)c4)c([O-])oc3c2C)OC1(C)C; InChIKey DYYIUCVAQGRACE-KGSXXDOSSA-M

Synonyms: novobiocin anion

KEGG C05080; MetaCyc CPD-15417; ChEBI 71339; BiGG novbcn

Formed in:
- Carbamoylphosphate + Descarbamoylnovobiocin => Phosphate + Novobiocin (rxn04588, EC 2.1.3.12)
- Novobiocin [inside] <=> Novobiocin [outside] (rxn46935)
- H+ [outside] + Novobiocin [inside] <=> H+ [inside] + Novobiocin [outside] (rxn50354)
- H+ [outside] + Novobiocin [outside] <=> H+ [inside] + Novobiocin [outside] (rxn60744)